Reaction: Phosphate + 5'-Deoxy-5'-methylthio-3-deazaadenosine <-> 5-Methylthio-D-ribose 1-phosphate + 3-Deazaadenine (SABIO-RK)
MetaNetX Reaction: MNXR131661

Homo sapiens: S-methyl-5'-thioadenosine phosphorylase (EC 2.4.2.28), MTAP (Q13126). Source: Purification and characterization of 5'-deoxy-5'-methylthioadenosine (MTA) phosphorylase from human liver (PMID 1903946).
  5'-Deoxy-5'-methylthio-3-deazaadenosine + Phosphate => 5-Methylthio-D-ribose 1-phosphate + 3-Deazaadenine; tissue liver; rate law Inhibition; pH 7.4, 37 °C; Ki(5'-Deoxy-5'-methylthio-3-deazaadenosine) 6e-05 ± 1.5e-05 M